Pathway figure: Overcoming Resistance to Drugs Targeting KRASG12C Mutation
Paper: Overcoming Resistance to Drugs Targeting KRASG12C Mutation. Delong Jiao, et al. Innovation (Camb). 2020 Aug 28;1(2):100035. PMC7491749, F4
Automatic matches of the figure's words to Homo sapiens gene names (unchecked): KRAS, SOS1, HRAS, AURKA
Automatic matches of the figure's words to Mus musculus gene names (unchecked): Kras, Sos1, Nras, Hras, Aurka

Caption: Acquired Resistance to Drugs Targeting K-RasG12C.(A) Steady state of KRAS mutant cells. Activating mutations of KRAS genes confer resistance to GAP-mediated K-Ras GTP hydrolysis, leading to uncontrolled activation of K-Ras downstream signaling and tumor growth.(B) Initial response to K-RasG12C inhibition. K-RasG12C inhibitors function by locking K-RasG12C in its GDP-binding state and hence suppress MAPK/ERK signaling and tumor growth.(C) Adaptive resistance to K-RasG12C inhibition. After initial response, ERK-mediated feedback inhibition of vertical RTKs/SHP2 pathway is lifted, which induces the activation of N-Ras, H-Ras, and K-RasG12C. Given that RTKs/SHP2 signaling pathway is hyperactive in this stage, newly synthesized K-RasG12C immediately binds with GTP, potentiating the feedback adaptive resistance. In addition, AURKA operates by interacting with GTP-bound K-RasG12C and promotes downstream RAF activation. Consequently, ERK is reactivated and tumor growth is resumed.
